Pathway: cholesterol metabolism
Organism: Macaca fuscata fuscata (Japanese macaque)

Class: Steroid metabolism

Member: Cytochrome P450 1A2, gene CYP1A2, UniProt Q4H4C3, EC 1.14.14.1, 4.2.1.152
  an organic molecule + reduced [NADPH--hemoprotein reductase] + O2 => an alcohol + oxidized [NADPH--hemoprotein reductase] + H2O + H(+) [RHEA:17149]
  17beta-estradiol + reduced [NADPH--hemoprotein reductase] + O2 => 2-hydroxy-17beta-estradiol + oxidized [NADPH--hemoprotein reductase] + H2O + H(+) [RHEA:47212]
  17beta-estradiol + reduced [NADPH--hemoprotein reductase] + O2 => 4-hydroxy-17beta-estradiol + oxidized [NADPH--hemoprotein reductase] + H2O + H(+) [RHEA:47280]
  estrone + reduced [NADPH--hemoprotein reductase] + O2 => 2-hydroxyestrone + oxidized [NADPH--hemoprotein reductase] + H2O + H(+) [RHEA:47208]
  estrone + reduced [NADPH--hemoprotein reductase] + O2 => 4-hydroxyestrone + oxidized [NADPH--hemoprotein reductase] + H2O + H(+) [RHEA:47292]
  cholesterol + reduced [NADPH--hemoprotein reductase] + O2 => 25-hydroxycholesterol + oxidized [NADPH--hemoprotein reductase] + H2O + H(+) [RHEA:50256]
  all-trans-retinol + reduced [NADPH--hemoprotein reductase] + O2 => all-trans-retinal + oxidized [NADPH--hemoprotein reductase] + 2 H2O + H(+) [RHEA:42092]
  all-trans-retinal + reduced [NADPH--hemoprotein reductase] + O2 => all-trans-retinoate + oxidized [NADPH--hemoprotein reductase] + H2O + 2 H(+) [RHEA:42088]
  (5Z,8Z,11Z,14Z)-eicosatetraenoate + reduced [NADPH--hemoprotein reductase] + O2 => (14R,15S)-epoxy-(5Z,8Z,11Z)-eicosatrienoate + oxidized [NADPH--hemoprotein reductase] + H2O + H(+) [RHEA:49860]
  (5Z,8Z,11Z,14Z)-eicosatetraenoate + reduced [NADPH--hemoprotein reductase] + O2 => (14S,15R)-epoxy-(5Z,8Z,11Z)-eicosatrienoate + oxidized [NADPH--hemoprotein reductase] + H2O + H(+) [RHEA:49856]
  (5Z,8Z,11Z,14Z,17Z)-eicosapentaenoate + reduced [NADPH--hemoprotein reductase] + O2 => (17R,18S)-epoxy-(5Z,8Z,11Z,14Z)-eicosatetraenoate + oxidized [NADPH--hemoprotein reductase] + H2O + H(+) [RHEA:39779]
  (4Z,7Z,10Z,13Z,16Z,19Z)-docosahexaenoate + reduced [NADPH--hemoprotein reductase] + O2 => (19R,20S)-epoxy-(4Z,7Z,10Z,13Z,16Z)-docosapentaenoate + oxidized [NADPH--hemoprotein reductase] + H2O + H(+) [RHEA:52120]
  (5S)-hydroperoxy-(6E,8Z,11Z,14Z)-eicosatetraenoate => 5-oxo-(6E,8Z,11Z,14Z)-eicosatetraenoate + H2O [RHEA:48632]
  (12S)-hydroperoxy-(5Z,8Z,10E,14Z)-eicosatetraenoate => 12-oxo-(5Z,8Z,10E,14Z)-eicosatetraenoate + H2O [RHEA:37947]
  (15S)-hydroperoxy-(5Z,8Z,11Z,13E)-eicosatetraenoate => 15-oxo-(5Z,8Z,11Z,13E)-eicosatetraenoate + H2O [RHEA:48636]
  (13S)-hydroperoxy-(9Z,11E)-octadecadienoate => 13-oxo-(9Z,11E)-octadecadienoate + H2O [RHEA:48716]
  (5Z,8Z,11Z,14Z)-eicosatetraenoate + reduced [NADPH--hemoprotein reductase] + O2 => 13-hydroxy-(5Z,8Z,11Z,14Z)-eicosatetraenoate + oxidized [NADPH--hemoprotein reductase] + H2O + H(+) [RHEA:52292]
  (5Z,8Z,11Z,14Z)-eicosatetraenoate + reduced [NADPH--hemoprotein reductase] + O2 => 19-hydroxy-(5Z,8Z,11Z,14Z)-eicosatetraenoate + oxidized [NADPH--hemoprotein reductase] + H2O + H(+) [RHEA:39759]
  (9Z,12Z)-octadecadienoate + reduced [NADPH--hemoprotein reductase] + O2 => 11-hydroxy-(9Z,12Z)-octadecadienoate + oxidized [NADPH--hemoprotein reductase] + H2O + H(+) [RHEA:52284]
  Cofactors: heme
  Location: Endoplasmic reticulum membrane; Peripheral membrane protein. Microsome membrane; Peripheral membrane protein
  Function: A cytochrome P450 monooxygenase involved in the metabolism of various endogenous substrates, including fatty acids, steroid hormones and vitamins. Mechanistically, uses molecular oxygen inserting one oxygen atom into a substrate, and reducing the second into a water molecule, with two electrons provided by NADPH via cytochrome P450 reductase (NADPH--hemoprotein reductase). Catalyzes the hydroxylation of carbon-hydrogen bonds. Exhibits high catalytic activity for the formation of hydroxyestrogens from estrone (E1) and 17beta-estradiol (E2), namely 2-hydroxy E1 and E2. Metabolizes cholesterol toward 25-hydroxycholesterol, a physiological regulator of cellular cholesterol homeostasis. May act as a major enzyme for all-trans retinoic acid biosynthesis in the liver. Catalyzes two successive oxidative transformation of all-trans retinol to all-trans retinal and then to the active form all-trans retinoic acid. Primarily catalyzes stereoselective epoxidation of the last double bond of polyunsaturated fatty acids (PUFA), displaying a strong preference for the (R,S) stereoisomer. Catalyzes bisallylic hydroxylation and omega-1 hydroxylation of PUFA. May also participate in eicosanoids metabolism by converting hydroperoxide species into oxo metabolites (lipoxygenase-like reaction, NADPH-independent). Plays a role in the oxidative metabolism of xenobiotics. Catalyzes the N-hydroxylation of heterocyclic amines and the O-deethylation of phenacetin. Metabolizes caffeine via N3-demethylation.
  Evidence for the pathway: by similarity
